Glycitein
KEGG compound C14536
Also called: 7,4'-Dihydroxy-6-methoxyisoflavone

[Properties]
Formula: C16H12O5
Exact mass: 284.0685
Mol weight: 284.26

[Reactions]
4',6,7-Trihydroxyisoflavone <=> Glycitein (R07717)
Glycitein + UDP-glucose <=> Glycitin + UDP (R07718, EC 2.4.1.170)

[Pathways]
Isoflavonoid biosynthesis (map00943)
Biosynthesis of secondary metabolites (map01110)

[Classification]
Lipids > PK  Polyketides > PK12 Flavonoids > PK1205 Isoflavonoids
Phytochemical compounds > Flavonoids > Isoflavonoids > Isoflavones
Dietary phytochemicals [br08012.html] > Flavonoids

[Cross-references]
CAS: 40957-83-3
PubChem: 17395536
LIPIDMAPS: LMPK12050104
KNApSAcK: C00009392
NIKKAJI: J17.583H
